Lipopolysaccharide Biosynthesis II (SMP0001919, PW001905)

Organism: Escherichia coli
Category: Metabolite Pathway / Metabolic

Summary:
E. coli lipid A is synthesized on the cytoplasmic surface of the inner membrane. The pathway can start from the fructose 6-phosphate that is either produced in the glycolysis and pyruvate dehydrogenase or be obtained from the interaction with D-fructose interacting with a mannose PTS permease. Fructose 6-phosphate interacts with L-glutamine through a D-fructose-6-phosphate aminotransferase resulting into a L-glutamic acid and a glucosamine 6-phosphate. The latter compound is isomerized through a phosphoglucosamine mutase resulting a glucosamine 1-phosphate. This compound is acetylated, interacting with acetyl-CoA through a bifunctional protein glmU resulting in a Coenzyme A, hydrogen ion and N-acetyl-glucosamine 1-phosphate. This compound interact with UTP and hydrogen ion through the bifunctional protein glmU resulting in a pyrophosphate and a UDP-N-acetylglucosamine. This compound interacts with (3R)-3-hydroxymyristoyl-[acp] through an UDP-N-acetylglucosamine acyltransferase resulting in a holo-[acp] and a UDP-3-O[(3R)-3-hydroxymyristoyl]-N-acetyl-alpha-D-glucosamine. This compound interacts with water through UDP-3-O-acyl-N-acetylglucosamine deacetylase resulting in an acetic acid and UDP-3-O-(3-hydroxymyristoyl)-α-D-glucosamine. The latter compound interacts with (3R)-3-hydroxymyristoyl-[acp] through UDP-3-O-(R-3-hydroxymyristoyl)-glucosamine N-acyltransferase releasing a hydrogen ion, a holo-acp and UDP-2-N,3-O-bis[(3R)-3-hydroxytetradecanoyl]-α-D-glucosamine. The latter compound is hydrolase by interacting with water and a UDP-2,3-diacylglucosamine hydrolase resulting in UMP, hydrogen ion and 2,3-bis[(3R)-3-hydroxymyristoyl]-α-D-glucosaminyl 1-phosphate. This last compound then interacts with a UDP-2-N,3-O-bis[(3R)-3-hydroxytetradecanoyl]-α-D-glucosamine through a lipid A disaccharide synthase resulting in a release of UDP, hydrogen ion and a lipid A disaccharide. The lipid A disaccharide is phosphorylated by an ATP mediated tetraacyldisaccharide 4'-kinase resulting in the release of hydrogen ion and lipid IVA. A D-ribulose 5-phosphate is isomerized with D-arabinose 5-phosphate isomerase 2 to result in a D-arabinose 5-phosphate. This compounds interacts with water and phosphoenolpyruvic acid through a 3-deoxy-D-manno-octulosonate 8-phosphate synthase resulting in the release of phosphate and 3-deoxy-D-manno-octulosonate 8-phosphate. This compound interacts with water through a 3-deoxy-D-manno-octulosonate 8-phosphate phosphatase thus releasing a phosphate and a 3-deoxy-D-manno-octulosonate. The latter compound interacts with CTP through a 3-deoxy-D-manno-octulosonate cytidylyltransferase resulting in a pyrophosphate and CMP-3-deoxy-α-D-manno-octulosonate. CMP-3-deoxy-α-D-manno-octulosonate and lipid IVA interact with each other through a KDO transferase resulting in CMP, hydrogen ion and alpha-Kdo-(2-->6)-lipid IVA. The latter compound reacts with CMP-3-deoxy-α-D-manno-octulosonate through a KDO transferase resulting in a CMP, hydrogen ion, and a a-Kdo-(2->4)-a-Kdo-(2->6)-lipid IVA. The latter compound can either react with a palmitoleoyl-acp through a palmitoleoyl acyltransferase resulting in the release of a holo-acyl carriere protein and a Kdo2-palmitoleoyl-lipid IVa which in turn reacts with a myristoyl-acp through a myristoyl-acp dependent acyltransferase resulting in a release of a holo-acp and a Kdo2-lipid A, cold adapted, or it can interact with a dodecanoyl-[acp] lauroyl acyltransferase resulting in a holo-[acp] and a (KDO)2-(lauroyl)-lipid IVA. The latter compound reacts with a myristoyl-[acp] through a myristoyl-acyl carrier protein (ACP)-dependent acyltransferase resulting in a holo-[acp], (KDO)2-lipid A. The latter compound reacts with ADP-L-glycero-beta-D-manno-heptose through ADP-heptose:LPS heptosyltransferase I resulting hydrogen ion, ADP, heptosyl-KDO2-lipid A. The latter compound interacts with ADP-L-glycero-beta-D-manno-heptose through ADP-heptose:LPS heptosyltransferase II resulting in ADP, hydrogen ion and (heptosyl)2-Kdo2-lipid A. The latter compound UDP-glucose interacts with (heptosyl)2-Kdo2-lipid A resulting in UDP, hydrogen ion and glucosyl-(heptosyl)2-Kdo2-lipid A. Glucosyl-(heptosyl)2-Kdo2-lipid A (Escherichia coli) is phosphorylated through an ATP-mediated lipopolysaccharide core heptose (I) kinase resulting in ADP, hydrogen ion and glucosyl-(heptosyl)2-Kdo2-lipid A-phosphate. The latter compound interacts with ADP-L-glycero-beta-D-manno-heptose through a lipopolysaccharide core heptosyl transferase III resulting in ADP, hydrogen ion, and glucosyl-(heptosyl)3-Kdo2-lipid A-phosphate. The latter compound is phosphorylated through an ATP-driven lipopolysaccharide core heptose (II) kinase resulting in ADP, hydrogen ion and glucosyl-(heptosyl)3-Kdo2-lipid A-bisphosphate. The latter compound interacts with UDP-alpha-D-galactose through a UDP-D-galactose:(glucosyl)lipopolysaccharide-1,6-D-galactosyltransferase resulting in a UDP, a hydrogen ion and a galactosyl-glucosyl-(heptosyl)3-Kdo2-lipid A-bisphosphate. The latter compound interacts with UDP-glucose through a (glucosyl)LPS α-1,3-glucosyltransferase resulting in a hydrogen ion, a UDP and galactosyl-(glucosyl)2-(heptosyl)3-Kdo2-lipid A-bisphosphate. This compound then interacts with UDP-glucose through a UDP-glucose:(glucosyl)LPS α-1,2-glucosyltransferase resulting in UDP, a hydrogen ion and galactosyl-(glucosyl)3-(heptosyl)3-Kdo2-lipid A-bisphosphate. This compound then interacts with ADP-L-glycero-beta-D-manno-heptose through a lipopolysaccharide core biosynthesis; heptosyl transferase IV; probably hexose transferase resulting in a Lipid A-core. A lipid A-core is then exported into the periplasmic space by a lipopolysaccharide ABC transporter. The lipid A-core is then flipped to the outer surface of the inner membrane by the ATP-binding cassette (ABC) transporter, MsbA. An additional integral membrane protein, YhjD, has recently been implicated in LPS export across the IM. The smallest LPS derivative that supports viability in E. coli is lipid IVA. However, it requires mutations in either MsbA or YhjD, to suppress the normally lethal consequence of an incomplete lipid A . Recent studies with deletion mutants implicate the periplasmic protein LptA, the cytosolic protein LptB, and the IM proteins LptC, LptF, and LptG in the subsequent transport of nascent LPS to the outer membrane (OM), where the LptD/LptE complex flips LPS to the outer surface.

Proteins:
3-deoxy-D-manno-octulosonic-acid transferase (waaA, P0AC75); Lipopolysaccharide 1,2-glucosyltransferase (waaJ, P27129); Lipid A biosynthesis lauroyl acyltransferase (lpxL, P0ACV0); PTS system mannose-specific EIIAB component (manX, P69797); Bifunctional protein glmU (glmU, P0ACC7); Lipopolysaccharide export system protein lptC (lptC, P0ADV9); Tetraacyldisaccharide 4'-kinase (lpxK, P27300); outer membrane lipopolysaccharide transport and assembly complex - LptD subunit (lptD, P31554); outer membrane lipopolysaccharide transport and assembly complex - LptE subunit (lptE, P0ADC1); Glucosamine--fructose-6-phosphate aminotransferase [isomerizing] (glmS, P17169); Lipopolysaccharide export system protein lptA (lptA, P0ADV1); Phosphocarrier protein HPr (ptsH, P0AA04); 2-dehydro-3-deoxyphosphooctonate aldolase (kdsA, P0A715); UDP-3-O-[3-hydroxymyristoyl] N-acetylglucosamine deacetylase (lpxC, P0A725); Acyl-[acyl-carrier-protein]--UDP-N-acetylglucosamine O-acyltransferase (lpxA, P0A722); Protein gutQ (gutQ, P17115); Lipopolysaccharide 1,3-galactosyltransferase (waaO, P27128); Lipid A export ATP-binding/permease protein msbA (msbA, P60752); Mannose permease IID component (manZ, P69805); Mannose permease IIC component (manY, P69801); Lipopolysaccharide export system permease protein lptG (lptG, P0ADC6); 3-deoxy-D-manno-octulosonate 8-phosphate phosphatase (kdsC, P0ABZ4); Lipopolysaccharide export system permease protein lptF (lptF, P0AF98); Lipopolysaccharide export system ATP-binding protein lptB (lptB, P0A9V1); Lipopolysaccharide core biosynthesis protein rfaG (waaG, P25740); Lipopolysaccharide core heptosyltransferase rfaQ (waaQ, P25742); Phosphoethanolamine transferase eptB (eptB, P37661); (3R)-3-hydroxymyristoyl-[acp]; Lipopolysaccharide heptosyltransferase 1 (waaC, P24173); Lipopolysaccharide core heptose(I) kinase rfaP (waaP, P25741); ADP-heptose--LPS heptosyltransferase 2 (waaF, P37692); Lipopolysaccharide 1,6-galactosyltransferase (waaB, P27127); Lipopolysaccharide 1,2-N-acetylglucosaminetransferase (waaU, P27242); 3-deoxy-manno-octulosonate cytidylyltransferase (kdsB, P04951); Lipopolysaccharide core heptose(II) kinase rfaY (waaY, P27240); myristoyl-[acp]; dodecanoyl-[acp]; Arabinose 5-phosphate isomerase (kdsD, P45395); UDP-2,3-diacylglucosamine hydrolase (lpxH, P43341); Phosphoglucosamine mutase (glmM, P31120); UDP-3-O-[3-hydroxymyristoyl] glucosamine N-acyltransferase (lpxD, P21645); Lipid-A-disaccharide synthase (lpxB, P10441); Lipid A biosynthesis (KDO)2-(lauroyl)-lipid IVA acyltransferase (lpxM, P24205)

Metabolites:
(KDO)2-(lauroyl)-lipid IVA; (KDO)2-lipid A; (heptosyl)2-Kdo2-lipid A; 2,3-bis[(3R)-3-hydroxymyristoyl]-α-D-glucosaminyl 1-phosphate; 3-deoxy-D-manno-octulosonate; 3-deoxy-D-manno-octulosonate 8-phosphate; ADP-L-glycero-β-D-manno-heptose; Acetic acid; Acetyl-CoA; Adenosine diphosphate; Adenosine triphosphate; CMP-3-deoxy-α-D-manno-octulosonate; Coenzyme A; Cytidine monophosphate; Cytidine triphosphate; D-Arabinose 5-phosphate; D-Fructose; D-Ribulose 5-phosphate; DG(16:0/16:0/0:0); Fructose 6-phosphate; Glucosamine 6-phosphate; Glucosamine-1P; Hydrogen Ion; L-Glutamic acid; L-Glutamine; N-Acetyl-glucosamine 1-phosphate; PE(16:0/16:0); Phosphate; Phosphoenolpyruvic acid; Pyrophosphate; UDP; UDP-2-N,3-O-bis[(3R)-3-hydroxytetradecanoyl]-α-D-glucosamine; UDP-3-O-(3-hydroxymyristoyl)-α-D-glucosamine; UDP-3-O-[(3R)-3-hydroxymyristoyl]-N-acetyl-α-D-glucosamine; UDP-α-D-galactose; Uridine 5'-monophosphate; Uridine diphosphate glucose; Uridine diphosphate-N-acetylglucosamine; Uridine triphosphate; Water; a holo-[acyl-carrier protein]; a-Kdo-(2->4)-a-Kdo-(2->6)-lipid IVA; galactosyl-(glucosyl)2-(heptosyl)3-Kdo2-lipid A-bisphosphate; galactosyl-(glucosyl)3-(heptosyl)3-Kdo2-lipid A-bisphosphate; galactosyl-glucosyl-(heptosyl)3-Kdo2-lipid A-bisphosphate; glucosyl-(heptosyl)2-Kdo2-lipid A; glucosyl-(heptosyl)2-Kdo2-lipid A-phosphate; glucosyl-(heptosyl)3-Kdo2-lipid A-bisphosphate; glucosyl-(heptosyl)3-Kdo2-lipid A-phosphate; heptosyl-Kdo2-lipid A; lipid A disaccharide; lipid A-core; lipid IVA; phosphoethanolamine-Kdo2-lipid A; α-Kdo-(2→6)-lipid IVA

Reactions:
1. D-Ribulose 5-phosphate => D-Arabinose 5-phosphate; catalyst: D-arabinose 5-phosphate isomerase (gutQ), D-arabinose 5-phosphate isomerase 2 (kdsD); EC 5.3.1.13
2. Water + Phosphoenolpyruvic acid + D-Arabinose 5-phosphate => 3-deoxy-D-manno-octulosonate 8-phosphate + Phosphate; catalyst: 3-deoxy-D-manno-octulosonate 8-phosphate synthase (kdsA); EC 2.5.1.55
3. 3-deoxy-D-manno-octulosonate 8-phosphate + Water => 3-deoxy-D-manno-octulosonate + Phosphate; catalyst: 3-deoxy-D-manno-octulosonate 8-phosphate phosphatase (kdsC); EC 3.1.3.45
4. 3-deoxy-D-manno-octulosonate + Cytidine triphosphate => CMP-3-deoxy-α-D-manno-octulosonate + Pyrophosphate; catalyst: 3-deoxy-manno-octulosonate cytidylyltransferase (kdsB); EC 2.7.7.38
5. D-Fructose [Periplasmic Space] + HPr - phosphorylated [Cytosol] => HPr [Cytosol] + Fructose 6-phosphate [Cytosol]; catalyst: mannose PTS permease (manY, manZ, manX) in Inner Membrane
6. Fructose 6-phosphate + L-Glutamine => L-Glutamic acid + Glucosamine 6-phosphate; catalyst: D-fructose-6-phosphate aminotransferase (glmS)
7. Glucosamine 6-phosphate <=> Glucosamine-1P; catalyst: Phosphoglucosamine mutase (glmM); EC 5.4.2.10
8. Acetyl-CoA + Glucosamine-1P => N-Acetyl-glucosamine 1-phosphate + Coenzyme A + Hydrogen Ion; catalyst: fused N-acetylglucosamine-1-phosphate uridyltransferase and glucosamine-1-phosphate acetyltransferase (glmU); EC 2.7.7.23
9. Hydrogen Ion + Uridine triphosphate + N-Acetyl-glucosamine 1-phosphate => Uridine diphosphate-N-acetylglucosamine + Pyrophosphate; catalyst: fused N-acetylglucosamine-1-phosphate uridyltransferase and glucosamine-1-phosphate acetyltransferase (glmU); in Cytosol
10. Uridine diphosphate-N-acetylglucosamine + (3R)-3-hydroxymyristoyl-[acp] => a holo-[acyl-carrier protein] + UDP-3-O-[(3R)-3-hydroxymyristoyl]-N-acetyl-α-D-glucosamine; catalyst: Acyl-[acyl-carrier-protein]--UDP-N-acetylglucosamine O-acyltransferase (lpxA); EC 2.3.1.129
11. Water + UDP-3-O-[(3R)-3-hydroxymyristoyl]-N-acetyl-α-D-glucosamine => UDP-3-O-(3-hydroxymyristoyl)-α-D-glucosamine + Acetic acid; catalyst: UDP-3-O-[3-hydroxymyristoyl] N-acetylglucosamine deacetylase (lpxC); EC 3.5.1.-
12. (3R)-3-hydroxymyristoyl-[acp] + UDP-3-O-(3-hydroxymyristoyl)-α-D-glucosamine => a holo-[acyl-carrier protein] + Hydrogen Ion + UDP-2-N,3-O-bis[(3R)-3-hydroxytetradecanoyl]-α-D-glucosamine; catalyst: UDP-3-O-(R-3-hydroxymyristoyl)-glucosamine N-acyltransferase (lpxD); EC 2.3.1.191
13. UDP-2-N,3-O-bis[(3R)-3-hydroxytetradecanoyl]-α-D-glucosamine + Water => Hydrogen Ion + 2,3-bis[(3R)-3-hydroxymyristoyl]-α-D-glucosaminyl 1-phosphate + Uridine 5'-monophosphate; catalyst: UDP-2,3-diacylglucosamine hydrolase (lpxH); EC 3.6.1.54; in Cytosol
14. 2,3-bis[(3R)-3-hydroxymyristoyl]-α-D-glucosaminyl 1-phosphate + UDP-2-N,3-O-bis[(3R)-3-hydroxytetradecanoyl]-α-D-glucosamine => UDP + Hydrogen Ion + lipid A disaccharide; catalyst: lipid A disaccharide synthase (lpxB); EC 2.4.1.182
15. lipid A disaccharide + Adenosine triphosphate => lipid IVA + Adenosine diphosphate + Hydrogen Ion; catalyst: Tetraacyldisaccharide 4'-kinase (lpxK); EC 2.7.1.130; in Cytosol
16. lipid IVA + CMP-3-deoxy-α-D-manno-octulosonate => Cytidine monophosphate + Hydrogen Ion + α-Kdo-(2→6)-lipid IVA; catalyst: 3-deoxy-D-manno-octulosonic-acid transferase (waaA); EC 2.4.99.12
17. CMP-3-deoxy-α-D-manno-octulosonate + α-Kdo-(2→6)-lipid IVA => Hydrogen Ion + a-Kdo-(2->4)-a-Kdo-(2->6)-lipid IVA + Cytidine monophosphate; catalyst: 3-deoxy-D-manno-octulosonic-acid transferase (waaA); in Cytosol
18. PE(16:0/16:0) + a-Kdo-(2->4)-a-Kdo-(2->6)-lipid IVA => DG(16:0/16:0/0:0) + phosphoethanolamine-Kdo2-lipid A; catalyst: Phosphoethanolamine transferase eptB (eptB)
19. Transport: phosphoethanolamine-Kdo2-lipid A [Cytosol] => phosphoethanolamine-Kdo2-lipid A [Extracellular Space]; transporter: lipopolysaccharide transport system (lptG, lptA, lptB, lptD, lptC, lptF, lptE)
20. dodecanoyl-[acp] + a-Kdo-(2->4)-a-Kdo-(2->6)-lipid IVA => a holo-[acyl-carrier protein] + (KDO)2-(lauroyl)-lipid IVA; catalyst: Lipid A biosynthesis lauroyl acyltransferase (lpxL); EC 2.3.1.-
21. (KDO)2-(lauroyl)-lipid IVA + myristoyl-[acp] => (KDO)2-lipid A + a holo-[acyl-carrier protein]; catalyst: Lipid A biosynthesis (KDO)2-(lauroyl)-lipid IVA acyltransferase (lpxM); EC 2.3.1.-
22. (KDO)2-lipid A + ADP-L-glycero-β-D-manno-heptose => heptosyl-Kdo2-lipid A + Adenosine diphosphate + Hydrogen Ion; catalyst: Lipopolysaccharide heptosyltransferase 1 (waaC); EC 2.-.-.-; in Cytosol
23. ADP-L-glycero-β-D-manno-heptose + heptosyl-Kdo2-lipid A => Adenosine diphosphate + Hydrogen Ion + (heptosyl)2-Kdo2-lipid A; catalyst: ADP-heptose--LPS heptosyltransferase 2 (waaF); EC 2.-.-.-
24. Uridine diphosphate glucose + (heptosyl)2-Kdo2-lipid A => UDP + Hydrogen Ion + glucosyl-(heptosyl)2-Kdo2-lipid A; catalyst: Lipopolysaccharide core biosynthesis protein rfaG (waaG); EC 2.4.-.-
25. glucosyl-(heptosyl)2-Kdo2-lipid A + Adenosine triphosphate => Adenosine diphosphate + glucosyl-(heptosyl)2-Kdo2-lipid A-phosphate + Hydrogen Ion; catalyst: Lipopolysaccharide core heptose(I) kinase rfaP (waaP); EC 2.7.1.-
26. ADP-L-glycero-β-D-manno-heptose + glucosyl-(heptosyl)2-Kdo2-lipid A-phosphate => Adenosine diphosphate + Hydrogen Ion + glucosyl-(heptosyl)3-Kdo2-lipid A-phosphate; catalyst: Lipopolysaccharide core heptosyltransferase rfaQ (waaQ); EC 2.-.-.-
27. glucosyl-(heptosyl)3-Kdo2-lipid A-phosphate + Adenosine triphosphate => Adenosine diphosphate + Hydrogen Ion + glucosyl-(heptosyl)3-Kdo2-lipid A-bisphosphate; catalyst: Lipopolysaccharide core heptose(II) kinase rfaY (waaY); EC 2.7.1.-
28. UDP-α-D-galactose + glucosyl-(heptosyl)3-Kdo2-lipid A-bisphosphate => galactosyl-glucosyl-(heptosyl)3-Kdo2-lipid A-bisphosphate + UDP + Hydrogen Ion; catalyst: Lipopolysaccharide 1,6-galactosyltransferase (waaB); EC 2.4.1.-
29. galactosyl-glucosyl-(heptosyl)3-Kdo2-lipid A-bisphosphate + Uridine diphosphate glucose => galactosyl-(glucosyl)2-(heptosyl)3-Kdo2-lipid A-bisphosphate + UDP + Hydrogen Ion; catalyst: Lipopolysaccharide 1,3-galactosyltransferase (waaO); EC 2.4.1.44
30. galactosyl-(glucosyl)2-(heptosyl)3-Kdo2-lipid A-bisphosphate + Uridine diphosphate glucose => galactosyl-(glucosyl)3-(heptosyl)3-Kdo2-lipid A-bisphosphate + UDP + Hydrogen Ion; catalyst: Lipopolysaccharide 1,2-glucosyltransferase (waaJ); EC 2.4.1.58
31. ADP-L-glycero-β-D-manno-heptose + galactosyl-(glucosyl)3-(heptosyl)3-Kdo2-lipid A-bisphosphate => Adenosine diphosphate + Hydrogen Ion + lipid A-core; catalyst: Lipopolysaccharide 1,2-N-acetylglucosaminetransferase (waaU); EC 2.4.1.56
32.  lipid A-core [Cytosol] + Adenosine triphosphate [Cytosol] + Water [Cytosol] => Adenosine diphosphate [Cytosol] + Phosphate [Cytosol] + Hydrogen Ion [Cytosol] +  lipid A-core [Periplasmic Space]; catalyst: Lipid A export ATP-binding/permease protein msbA (msbA) in Inner Membrane; EC 3.6.3.-

Linked pathways:
Pentose Phosphate (SMP0121065) via D-Ribulose 5-phosphate; Glycolysis and Pyruvate Dehydrogenase (SMP0000807) via Fructose 6-phosphate

References:
PMID 17362200